4-demethylwyosine(37) in tRNA(Phe) (cpd41827) in ModelSEED biochemistry

Formed in:
- S-Adenosyl-L-methionine + Pyruvate + N(1)-methylguanosine(37) in tRNA(Phe) <=> H2O + CO2 + L-Methionine + 5'-Deoxyadenosine + 4-demethylwyosine(37) in tRNA(Phe) (rxn50496)
Consumed in:
- S-Adenosyl-L-methionine + 4-demethylwyosine(37) in tRNA(Phe) <=> H+ + 5-Methylthioadenosine + 4-demethyl-7-[(3S)-3-amino-3-carboxypropyl]wyosine(37) in tRNA(Phe) (rxn50498)
- S-Adenosyl-L-methionine + 4-demethylwyosine(37) in tRNA(Phe) <=> S-Adenosyl-homocysteine + H+ + isowyosine(37) in tRNA(Phe) (rxn53411)